# References for The Cytomegalovirus (Human Herpesvirus 5) Glycoprotein gO (gO) Family (TC 1.G.22)

Feng, D. and R. Jia. (2016). [Molecular Mechanism of Glycoprotein-induced Cell-Cell Fusion of Herpesviruses]. Bing Du Xue Bao 32: 101-107.
Yue, Y., S.S. Zhou, and P.A. Barry. (2003). Antibody responses to rhesus cytomegalovirus glycoprotein B in naturally infected rhesus macaques. J Gen Virol 84: 3371-3379.